The Sigma Non-opioid Intracellular Receptor (S1R) Family (TC 8.A.63)
============================================================

Transporter Classification Database family. Class 8: Accessory Factors Involved in Transport; subclass 8.A: Auxiliary transport proteins.

The Sigma-1 Receptor (sigmaR1, OPRS1, SRBP, AAC8) functions in lipid transport from the endoplasmic reticulum and is involved in a wide array of cellular functions, posibly through regulation of the biogenesis of lipid microdomains at the plasma membrane. It is also involved in the regulation of different receptors and ion channels like the potassium channel and may modulate neurotransmitter release. It plays a role in calcium signaling together with ANK2 of the ITP3R-dependent calcium efflux in the endoplasmic reticulum. It also plays a role in several other cell functions including proliferation, survival and death. It was originally identified for its ability to bind various psychoactive drugs. It is involved in learning processes, memory and mood alteration (Jbilo et al. 1997; Wang and Duncan 2006). It is a potential target for treatment of retinal disease (Smith et al. 2018).

Crystal structures of the sigma1 receptor are available (Schmidt et al. 2016). These structures reveal a trimeric architecture with a single transmembrane domain in each protomer. The carboxy-terminal domain of the receptor shows an extensive flat, hydrophobic membrane-proximal surface, suggesting an intimate association with the cytosolic surface of the endoplasmic reticulum membrane in cells. This domain includes a cupin-like β-barrel with the ligand-binding site buried at its centre. This large, hydrophobic ligand-binding cavity shows remarkable plasticity in ligand recognition, binding ligands in similar positions despite dissimilar chemical structures. The protein has a short extracellular N terminus with most of the C terminus extending into the cytoplasm (Schmidt et al. 2016).

The sigma1 receptor shows an allosteric-like effect on the functions of proteins as diverse as the androgen receptor (Thomas et al. 2017) and G protein-coupled receptors (Kim et al. 2012). It also interacts with a wide range of other classes of signaling proteins, receptors, and channels (Kim and Pasternak 2017).

The sigma-1 receptor is expressed in the central nervous system, including the eye, where it mediates the regulation of ion channels. The sigma-1 receptor agonist (+)-SKF10047 inhibits potassium chloride (KCl)-induced calcium influx, while the antagonist, BD1047, reverses the inhibitory effect of (+)-SKF10047. Whole-cell patch clamp recordings of rat cultured primary RGCs demonstrated that (+)-SKF10047 inhibited calcium currents. Coimmunoprecipitation studies demonstrated an association between L-type calcium channels and the sigma-1 receptors. Thus, sigma-1 receptor activation can regulate calcium homeostasis and signaling, likely by directly influencing the activity of L-type voltage-gated calcium channels. Regulation of calcium influx by sigma-1 receptor ligands may represent in part the neuroprotective effect of sigma-1 receptors (Tchedre et al. 2008). Sigma-1 recpetor antagonists have been used to counteract pain (Vela et al. 2015). This receptor plays a role in neurodegenertive diseases (Ruscher and Wieloch 2015) inculding Alzheimer's disease (Jin et al. 2015).